XPO1 (exportin 1 (CRM1 homolog, yeast))
Signalling relations curated in SPIKE. Organism: Homo sapiens.

- Member of: Crm1:Ran GTPase:GTP (complex)
- Upstream: ATM regulates (effect not stated) XPO1 by phosphorylation [Matsuoka 2007, PMID 17525332]
- Interacts with: IKBKG (Y2H) [PMID 14743216, 17145710]; BIRC5 (IP) [PMID 17099693]; ARNT [PMID 12065584]; PRKD2 (IP) [PMID 17962809]; NFE2L2 (IP) [PMID 16513647]; BECN1 (IP) [PMID 16713569]; CFTR (Y2H) [PMID 17145710]; HSP90AB1 (Y2H) [PMID 16263121, 17145710]; PHB1 (Y2H) [PMID 17145710]; YWHAZ [PMID 15161933]; TNFRSF1B (Y2H) [PMID 14743216, 17145710]; RCC1 (Y2H) [PMID 11932251, 17145710]; FADD [PMID 12702765]; TP53 (IP) [PMID 17268548]; CRK (IP) [PMID 16713569]; FOXO4 [PMID 11313479]